# Maxacalcitol (JAN/USAN/INN)
KEGG drug D01098
Also called: Oxarol (TN); Prezios (TN)

## Properties
- Formula: C26H42O4
- Exact mass: 418.3083
- Mol weight: 418.61

## Efficacy
- Antipsoriatic, Vitamin D receptor agonist

## Targets
- NR1I1 (VDR)

## Pathways of the targets
- Endocrine and other factor-regulated calcium reabsorption (hsa04961)
- Mineral absorption (hsa04978)

## Metabolism
- Enzyme: CYP3A4

## Class
- Gastrointestinal agent
- DG01607  Vitamin D derivatives
- DG01606  Activated vitamin D3
- Metabolizing enzyme substrate
- DG01633  CYP3A/CYP3A4 substrate
- DG02913  CYP3A4 substrate

## Classification
- Therapeutic category of drugs in Japan > 2  Agents affecting individual organs > 26  Epidermides > 269  Miscellaneous > 2691  Vitamins for external use
- Therapeutic category of drugs in Japan > 3  Agents affecting metabolism > 31  Vitamins > 311  Vitamins A and D preparations > 3112  Synthetic vitamin D preparations
- Drug groups > Gastrointestinal agent > DG01607  Vitamin D derivatives > DG01606  Activated vitamin D3
- Drug groups > Metabolizing enzyme substrate > DG01633  CYP3A/CYP3A4 substrate > DG02913  CYP3A4 substrate
- Target-based classification of drugs > Nuclear receptors > Thyroid hormone like receptors > Vitamin D3 like receptor > NR1I1 (VDR)
- New drug approvals in Japan [br08318.html] > Drugs with new active ingredients
- New drug approvals in the USA, Europe and Japan [br08328.html] > Approval dates by FDA, EMA and PMDA
- Drug metabolizing enzymes and transporters [br08309.html] > Drug metabolizing enzymes

## Comment
- Vitamin D analogue which inhibits proliferation of cultured keratinocytes and induces terminal differentiation
- Therapeutic category: 2691 3112
- Product: D01098<JP>
- Product (mixture): D10788<JP>

## Cross-references
- CAS: 103909-75-7
- PubChem: 7848161
- ChEBI: 31801
- PDB-CCD: MCZ[PDBj]
- LigandBox: D01098
- J-GLOBAL: J277.782G
